pathway: Fructose and mannose metabolism

ModelSEED model template for human. Each reaction is followed by the functional roles that bring it into a model.

NAD + Sorbitol <=> NADH + H+ + D-Fructose (rxn00634; conditional)
  requires: Sorbitol dehydrogenase (EC 1.1.1.14) OR L-iditol 2-dehydrogenase (EC 1.1.1.14) OR D-iditol 2-dehydrogenase (EC 1.1.1.15)
ATP + D-Fructose <=> ADP + H+ + D-fructose-1-phosphate (rxn00627; conditional)
ATP + D-fructose-1-phosphate <=> ADP + H+ + D-fructose-1,6-bisphosphate (rxn01492; conditional)
  requires: Tagatose-6-phosphate kinase (EC 2.7.1.144) AND 1-phosphofructokinase (EC 2.7.1.56)
H2O + GDP-mannose <=> 2 H+ + GMP + D-Mannose1-phosphate (rxn00639; conditional)
NADP + Sorbitol <=> NADPH + D-Glucose + H+ (rxn01310; conditional)
  requires: aldehyde reductase (EC 1.1.1.21)
L-Rhamnose <=> L-Rhamnulose (rxn01761; conditional)
  requires: L-rhamnose isomerase (EC 5.3.1.14)
ATP + L-Rhamnulose <=> ADP + H+ + L-Rhamnulose 1-phosphate (rxn02161; conditional)
  requires: Rhamnulokinase (EC 2.7.1.5)
L-Rhamnulose 1-phosphate <=> Glycerone-phosphate + L-Lactaldehyde (rxn01621; conditional)
  requires: (Predicted lactaldehyde dehydrogenase (EC 1.2.1.22) AND Predicted rhamnulose-1-phosphate aldolase (EC 4.1.2.19)) OR Rhamnulose-1-phosphate aldolase (EC 4.1.2.19)
L-Fuculose1-phosphate <=> Glycerone-phosphate + L-Lactaldehyde (rxn01620; conditional)
  requires: L-fuculose phosphate aldolase (EC 4.1.2.17)
D-fructose-1-phosphate <=> Glycerone-phosphate + D-Glyceraldehyde (rxn01870; conditional)
  requires: Fructose-bisphosphate aldolase class II (EC 4.1.2.13)
ATP + D-Glyceraldehyde <=> ADP + H+ + Glyceraldehyde3-phosphate (rxn00780; conditional)
L-Rhamnose <=> L-Rhamnofuranose (rxn01762; gapfilling)
NAD + L-Rhamnofuranose <=> NADH + H+ + L-Rhamno-1,4-lactone (rxn02770; conditional)
  requires: L-rhamnose 1-dehydrogenase (EC 1.1.1.173)
H2O + ADP-mannose <=> AMP + 2 H+ + D-Mannose1-phosphate (rxn01936; conditional)
FAD + Sorbitol <=> L-Sorbose + FADH2 (rxn02092; conditional)
  requires: D-sorbitol dehydrogenase (acceptor) (EC 1.1.99.21)
L-Sorbose + Protein N-pros-phosphohistidine <=> L-Sorbose 1P + Protein histidine (rxn06578; conditional)
NADPH + H+ + L-Sorbose 1P <=> NADP + D-glucitol 6-phosphate (rxn02313; conditional)
  requires: L-sorbose 1-phosphate reductase (EC 1.1.1.-)
NAD + D-glucitol 6-phosphate <=> NADH + H+ + D-fructose-6-phosphate (rxn03886; conditional)
  requires: Sorbitol-6-phosphate 2-dehydrogenase (EC 1.1.1.140) OR sorbitol-6-phosphate 2-dehydrogenase (EC 1.1.1.140)
ATP + D-fructose-6-phosphate <=> ADP + H+ + D-Fructose 2,6-bisphosphate (rxn01971; conditional)
  requires: 6-phosphofructo-2-kinase (EC 2.7.1.105)
H2O + D-Fructose 2,6-bisphosphate <=> Phosphate + beta-D-Fructose 2-phosphate (rxn01969; conditional)
H2O + beta-D-Fructose 2-phosphate <=> Phosphate + D-Fructose (rxn00632; conditional)
D-Fructose + Protein N-pros-phosphohistidine <=> D-fructose-1-phosphate + Protein histidine (rxn06348; conditional)
ATP + D-fructose-1-phosphate => ADP + H+ + beta-D-Fructose 1,6-bisphosphate (rxn33698; gapfilling)
PPi + beta-D-Fructose 6-phosphate <=> Phosphate + H+ + beta-D-Fructose 1,6-bisphosphate (rxn15298; gapfilling)
L-Fucose <=> L-Fuculose (rxn02263; conditional)
  requires: L-fucose isomerase (EC 5.3.1.25) OR arabinose isomerase (EC 5.3.1.3)
ATP + L-Fuculose <=> ADP + H+ + L-Fuculose1-phosphate (rxn02319; conditional)
  requires: L-fuculokinase (EC 2.7.1.51)
ATP + D-Allose <=> ADP + H+ + D-Allose 6-phosphate (rxn02552; conditional)
D-Allose 6-phosphate <=> Allulose 6-phosphate (rxn08113; conditional)
Allulose 6-phosphate <=> D-fructose-6-phosphate (rxn08118; conditional)
L-Fuconate <=> H2O + 2-Dehydro-3-deoxy-L-fuconate (rxn02617; conditional)
  requires: L-fuconate dehydratase (EC 4.2.1.68)
GDP-mannose + 3-Phosphoglycerate <=> GDP + H+ + 2-(alpha-D-Mannosyl)-3-phosphoglycerate (rxn04021; conditional)
H2O + 2-(alpha-D-Mannosyl)-3-phosphoglycerate <=> Phosphate + alpha-Mannosylglycerate (rxn04037; conditional)
Sorbitol + Protein N-pros-phosphohistidine <=> D-glucitol 6-phosphate + Protein histidine (rxn06983; conditional)
NAD + D-glucitol 6-phosphate <=> NADH + H+ + beta-D-Fructose 6-phosphate (rxn15354; gapfilling)
ATP + D-Fructose => ADP + H+ + beta-D-Fructose 6-phosphate (rxn15081; gapfilling)
Allulose 6-phosphate <=> beta-D-Fructose 6-phosphate (rxn15899; gapfilling)
NAD + L-Fucose <=> NADH + H+ + L-Fucono-1,5-lactone (rxn14044; conditional)
  requires: D-threo-aldose 1-dehydrogenase (EC 1.1.1.122)
H2O + Levan <=> D-Fructose (rxn15088; gapfilling)
NAD + D-Mannitol <=> NADH + H+ + D-Fructose (rxn00629; conditional)
  requires: Multiple polyol-specific dehydrogenase (EC 1.1.1.-) OR D-arabinitol 4-dehydrogenase (EC 1.1.1.11) OR mannitol 2-dehydrogenase (EC 1.1.1.67)
NADP + D-Mannitol <=> NADPH + H+ + D-Fructose (rxn00630; conditional)
  requires: mannitol 2-dehydrogenase (NADP+) (EC 1.1.1.138)
D-Mannose <=> D-Fructose (rxn00636; conditional)
alpha-D-Mannose <=> D-Fructose (rxn15085; gapfilling)
beta-D-Mannose <=> D-Fructose (rxn15086; gapfilling)
alpha-D-Glucose <=> D-Fructose (rxn15087; gapfilling)
GDP + Mannan => GDP-mannose (rxn15089; gapfilling)
H2O + 1,4-beta-D-Mannan <=> 2 D-Mannose (rxn15182; gapfilling)
H2O + 1,4-beta-D-Mannan <=> 2 alpha-D-Mannose (rxn15183; gapfilling)
H2O + 1,4-beta-D-Mannan <=> 2 beta-D-Mannose (rxn15184; gapfilling)
beta-L-Rhamnose <=> L-Rhamnulose (rxn15337; gapfilling)
alpha-L-Rhamnose <=> L-Rhamnulose (rxn15338; gapfilling)
beta-L-Rhamnose <=> L-Rhamnofuranose (rxn15339; gapfilling)
alpha-L-Rhamnose <=> L-Rhamnofuranose (rxn15340; gapfilling)
NADP + Sorbitol <=> NADPH + H+ + alpha-D-Glucose (rxn34768; gapfilling)
H2O => alpha-D-Mannose (rxn35562; gapfilling)
H2O => beta-D-Mannose (rxn35563; gapfilling)
2 Cytochrome c3+ + D-Mannitol <=> D-Fructose + 2 Cytochrome c2+ (rxn00626; conditional)
  requires: mannitol dehydrogenase (cytochrome) (EC 1.1.2.2)
H2O + D-mannitol, 1-(dihydrogenphosphate) <=> Phosphate + D-Mannitol (rxn01560; conditional)
D-Mannitol + Protein N-pros-phosphohistidine <=> Protein histidine + D-mannitol, 1-(dihydrogenphosphate) (rxn06224; conditional)
H2O + D-Fructose 2,6-bisphosphate <=> Phosphate + beta-D-Fructose 6-phosphate (rxn15361; gapfilling)